Organism: Mus musculus

Ligands in cell-cell communication lists:
1. Cdh2 (Cadherin-2): listed by NicheNet v1; predicted
2. D-Serine: listed by MEBOCOST; metabolite receptor; PMID 28262924
3. Dsg1a (Desmoglein-1-alpha): listed by NicheNet v1; predicted
4. Glu (made or released through Gls+Slc17a6+Slc17a7+Slc17a8): listed by NeuronChatDB; Neurotransmitter
5. Glycine: listed by MEBOCOST; metabolite receptor; PMID 28262924
6. L-Aspartic acid: listed by MEBOCOST; metabolite receptor
7. L-Glutamic acid: listed by MEBOCOST; metabolite receptor
8. Mmp7 (Matrilysin): listed by Yuzwa 2016
9. Ret (Proto-oncogene tyrosine-protein kinase receptor Ret): listed by NicheNet v1; predicted
10. Sdk2 (Protein sidekick-2): listed by NicheNet v1; predicted

Receptor: Grin1
Protein name: Glutamate receptor ionotropic, NMDA 1